REST
Type: protein
Organism: Homo sapiens
Identifier: Q13127
Protein name: RE1-silencing transcription factor

Curated causal relations that act on it:
1. RCOR1 (REST corepressor 1) up-regulates the activity of REST by binding.
  Evidence (PMID 10449787; Homo sapiens, HEK-293 cell): We show here that CoREST, a newly identified human protein, functions as a corepressor for REST. A single zinc finger motif in REST is required for CoREST interaction. Together, REST and CoREST mediate repression of the type II sodium channel promoter in nonneural cells, and the REST/CoREST complex may mediate long-term repression essential to maintenance of cell identity.
2. HIP1 (Huntingtin-interacting protein 1) increases the expression of REST by transcriptional regulation (indirect).
  Evidence (PMID 21832040; Homo sapiens): HIPPI could bind to the promoter of REST and increased its expression in neuronal as well as non-neuronal cells. Such activation of REST down-regulated expression of REST target genes, such as brain-derived neurotrophic factor (BDNF) or proenkephalin (PENK).
3. PLK1 (Serine/threonine-protein kinase PLK1) down-regulates the activity of REST by phosphorylation at Ser1030 (MSEGSDDsGLHGARP).
  Evidence (PMID 25453754; Homo sapiens): Mass spectrometry revealed that PLK1 phosphorylates REST on serine-1030 ( xref and xref ). Notably, PLK1 depletion significantly increased REST protein half-life (XREF_FIG, XREF_SUPPLEMENTARY), indicating PLK1 antagonizes REST abundance by restraining REST protein stability.